# ITGA2B+ITGB3
Organism: Homo sapiens
Identifier: complex of P05106_P08514

Regulation collected from pathway and interaction resources:
- FN1 (Fibronectin) acts on ITGA2B+ITGB3 [Baccin2019, CellChatDB, CellPhoneDB, HPMR, ICELLNET; PMID 16988024, 11423542, 1694173, 8663002, 33731188]
- CD40LG (CD40 ligand) acts on ITGA2B+ITGB3 [Baccin2019, CellChatDB, CellPhoneDB, ICELLNET; PMID 22461623, 28676852, 11875495]
- VTN (Vitronectin) acts on ITGA2B+ITGB3 [Baccin2019, CellChatDB, CellPhoneDB, Cellinker; PMID 16988024, 11331280, 16195248]
- TLN1 (Talin-1) activates ITGA2B+ITGB3 [SIGNOR; PMID 16418530, 19118207]
- VWF (von Willebrand factor) activates ITGA2B+ITGB3 [CellChatDB, Cellinker, SIGNOR; PMID 1737795, 25297919]
- CCN1 (CCN family member 1) acts on ITGA2B+ITGB3 [Baccin2019; PMID 16988024]
- CCN2 (CCN family member 2) acts on ITGA2B+ITGB3 [Baccin2019; PMID 16988024]
- CIB1 (Calcium and integrin-binding protein 1) inhibits ITGA2B+ITGB3 [SIGNOR; PMID 16418530]
- CIB2 (Calcium and integrin-binding family member 2) activates ITGA2B+ITGB3 [SIGNOR; PMID 35408910]
- DOK1 (Docking protein 1) inhibits ITGA2B+ITGB3 [SIGNOR; PMID 19118207]
- FGA+FGB+FGG complex acts on ITGA2B+ITGB3 [CellPhoneDB, ICELLNET; PMID 26867579]
- FGG (Fibrinogen gamma chain) acts on ITGA2B+ITGB3 [Baccin2019; PMID 16988024]
- ICAM4 (Intercellular adhesion molecule 4) acts on ITGA2B+ITGB3 [Baccin2019; PMID 16988024]
- ITGB1BP1 (Integrin beta-1-binding protein 1) inhibits ITGA2B+ITGB3 [SIGNOR; PMID 19118207]
- L1CAM (Neural cell adhesion molecule L1) acts on ITGA2B+ITGB3 [CellPhoneDB, ICELLNET; PMID 9396761]
- Signalling regulators without a cited paper, each acts on ITGA2B+ITGB3: TNC, TNN, TNR, TNXB [CellChatDB]

Intercellular roles and location: adhesion, cell adhesion, cell surface, cell surface ligand, extracellular, intracellular, matrix adhesion, plasma membrane, plasma membrane transmembrane, receptor, transmembrane